MNXR142711: Cardiolipin Synthase (E.coli)

Reaction: 50 glycerol (MNXM89612) + Cardiolipin (Ecoli) (MNXM91138) = 2 Phosphatidylglycerol (Ecoli) (MNXM90562)
Not balanced or not checked.
Compounds:
- glycerol (MNXM89612; chebi:17754), C3H8O3, charge 0, SMILES OCC(O)CO
- Cardiolipin (Ecoli) (MNXM91138; biggM:clpn_EC)
- Phosphatidylglycerol (Ecoli) (MNXM90562; biggM:pg_EC)

The same reaction in each source database:
- BiGG CLPNS_EC (Cardiolipin Synthase (E.coli)): Glycerol + 0.02 Cardiolipin (Ecoli) = 0.04 Phosphatidylglycerol (Ecoli)
- ModelSEED rxn13929 (Cardiolipin Synthase (E.coli); CLPNS_EC): 0.04 Phospatidylglycerol (Ecoli) = Glycerol + 0.02 Cardiolipin (Ecoli)
- ModelSEED rxn13938 (Cardiolipin Synthase (E.coli)): 0.04 Phospatidylglycerol (Ecoli) = Glycerol + 0.02 Cardiolipin (Ecoli)
